Organism: Homo sapiens
Source: CollecTRI2
Regulator class: DNA-binding transcription factor
Content: signed links from curated resources and from text mining of abstracts (ExTRI2); counts in brackets are statements of an increase or a decrease

Activated targets (4):
- B2M (beta-2-microglobulin): ExTRI2; PMID 9806639
- CIITA (class II major histocompatibility complex transactivator): ExTRI2; PMID 12663676
- HLA-DPB1 (major histocompatibility complex, class II, DP beta 1): ExTRI2, TRRUST; PMID 11258423, 16337482
- KDM4A (lysine demethylase 4A): ExTRI2; PMID 33093461

Targets with no sign in the literature, given a positive sign by the database's default rules (17):
- HLA-DRB4 (major histocompatibility complex, class II, DR beta 4): TRRUST; PMID 11258423
- HLA-DOA (major histocompatibility complex, class II, DO alpha): TRRUST; PMID 11258423
- HLA-DMA (major histocompatibility complex, class II, DM alpha): TRRUST; PMID 11258423
- HLA-E (major histocompatibility complex, class I, E): NTNU Curated; PMID 10779326, 11258423, 9806546
- HLA-DQA2 (major histocompatibility complex, class II, DQ alpha 2): TRRUST; PMID 11258423
- HLA-DMB (major histocompatibility complex, class II, DM beta): TRRUST; PMID 11258423
- HLA-DQB2 (major histocompatibility complex, class II, DQ beta 2): TRRUST; PMID 11258423
- HLA-DRB3 (major histocompatibility complex, class II, DR beta 3): TRRUST; PMID 11258423
- HLA-DOB (major histocompatibility complex, class II, DO beta): TRRUST; PMID 11258423
- HLA-DRB1 (major histocompatibility complex, class II, DR beta 1): TRRUST; PMID 11258423, 18723135
- HLA-DRA (major histocompatibility complex, class II, DR alpha): TRRUST; PMID 11258423
- SMARCA4 (SWI/SNF related BAF chromatin remodeling complex subunit ATPase 4): ExTRI2; PMID 15781111
- HLA-DQB1 (major histocompatibility complex, class II, DQ beta 1): TRRUST; PMID 11258423, 18723135
- HLA-DRB5 (major histocompatibility complex, class II, DR beta 5): TRRUST; PMID 11258423
- RFX1 (regulatory factor X1): ExTRI2; PMID 20732328, 19274739
- HLA-DQA1 (major histocompatibility complex, class II, DQ alpha 1): TRRUST; PMID 11258423
- HLA-DPA1 (major histocompatibility complex, class II, DP alpha 1): TRRUST; PMID 11258423

Regulator: RFXAP (regulatory factor X associated protein)
